PARP1: pathway-derived functional interactions
Reactome functional interaction network. Organism: Homo sapiens.

PARP1 acts on [activation, same complex, shared input] TLE1.
PARP1 acts on [activation] AIFM1.
PARP1 inhibits (-) [inhibition, same complex, shared input] CREBBP.
PARP1 inhibits (-) and is acted on by [activation, inhibition] HES6.
PARP1 is acted on by [activation, catalysis] CASP7, PARG.
PARP1 is acted on by [activation, same complex, same reaction, shared input] HES1.
PARP1 is acted on by [activation] CAMK2D, CASP3, ILK.
PARP1 is acted on by [catalysis] PIAS4, RNF111.
PARP1 is acted on by [expression control] ETS1, TFAP2A.
PARP1 is functionally linked, without direction, to [same complex, shared input] CCNH, CDK7, CETN2, CHD1L, CUL4A, CUL4B, DDB1, DDB2, ERCC1, ERCC2, ERCC3, ERCC4, ERCC5, FEN1, GTF2H1, GTF2H2, GTF2H3, GTF2H4, GTF2H5, MNAT1, MRE11, NBN, PCNA, POLB, POLD1, POLD2, POLD3, POLD4, POLK, POLQ, RAD23B, RAD50, RBBP8, RBX1, RFC1, RFC2, RFC3, RFC4, RFC5, RPA1, RPA2, RPA3, RPS27A, SMAD2, SMAD3, SMAD4, SUMO1, SUMO2, SUMO3, UBA52, UBB, UBC, XPA, XPC.
PARP1 is functionally linked, without direction, to [shared input] APEX1, UBE2I, UBE2N, UBE2V2.
PARP1 is inhibited by (-) [inhibition] BRCA2, RAD52.